Organism: Homo sapiens
Source: ComPPI, location

Members (12919):
- RGS14, RGS18, RGS19, RGS2, RGS20, RGS3, RGS4, RGS6, RGS7, RGS7BP, RGS8, RGS9, RGSL1, RHBDD2, RHBDL1, RHBG, RHEBL1, RHNO1, RHOB, RHOBTB1, RHOC, RHOJ, RHOU, RHOV, RHOXF1, RHOXF2, RHPN1, RHPN2, RIBC1, RIBC2, RIC1, RIC3, RICTOR, RIDA, RIF1, RIGI, RILP, RILPL1, RILPL2, RIMBP3, RIMBP3C, RIMKLB, RIMOC1, RIMS1, RIMS2, RIMS3, RIMS4, RIN1, RIN2, RING1
- RIOK1, RIOK2, RIOK3, RIOX1, RIOX2, RIPK1, RIPK2, RIPK3, RIPOR1, RIPOR2, RIPOR3, RIPPLY1, RIPPLY2, RIPPLY3, RIT1, RIT2, RITA1, RLBP1, RLF, RLIM, RMC1, RMI1, RMI2, RMND5A, RMND5B, RNASE1, RNASEH1, RNASEH2A, RNASEH2B, RNASEH2C, RND3, RNF10, RNF111, RNF113A, RNF113B, RNF114, RNF115, RNF121, RNF123, RNF125, RNF126, RNF13, RNF135, RNF138, RNF139, RNF14, RNF141, RNF144A, RNF144B, RNF146
- RNF151, RNF152, RNF157, RNF166, RNF167, RNF168, RNF169, RNF17, RNF170, RNF180, RNF181, RNF182, RNF185, RNF187, RNF2, RNF20, RNF207, RNF208, RNF212, RNF213, RNF214, RNF215, RNF216, RNF220, RNF222, RNF24, RNF25, RNF26, RNF31, RNF32, RNF34, RNF38, RNF4, RNF40, RNF41, RNF44, RNF6, RNF7, RNF8, RNFT1, RNFT2, RNGTT, RNH1, RNMT, RNPC3, RNPEP, RNPEPL1, RNPS1, RO60, ROBO2
- ROBO3, ROCK1, ROGDI, RORA, RORB, RORC, RP1, RP2, RP9, RPA1, RPA2, RPA3, RPA4, RPAIN, RPAP1, RPAP2, RPE, RPF1, RPF2, RPGRIP1L, RPH3A, RPH3AL, RPL10, RPL10A, RPL10L, RPL11, RPL13, RPL13A, RPL18, RPL18A, RPL19, RPL21, RPL22, RPL22L1, RPL23, RPL23A, RPL26, RPL26L1, RPL29, RPL3, RPL30, RPL31, RPL34, RPL35, RPL36, RPL36AL, RPL3L, RPL4, RPL41, RPL5
- RPL6, RPL7, RPL7A, RPL7L1, RPL8, RPL9P8, RPLP0, RPP14, RPP21, RPP25, RPP25L, RPP30, RPP38, RPP40, RPRD1A, RPRD1B, RPRD2, RPS10, RPS10P5, RPS11, RPS13, RPS14, RPS17, RPS18, RPS19, RPS19BP1, RPS2, RPS24, RPS25, RPS26, RPS27, RPS27A, RPS27L, RPS3, RPS3A, RPS6, RPS6KA1, RPS6KA2, RPS6KA3, RPS6KA4, RPS6KA5, RPS6KA6, RPS6KB1, RPS6KB2, RPS6KC1, RPS6KL1, RPS7, RPS8, RPS9, RPSA
- RPTN, RPTOR, RPUSD1, RPUSD2, RPUSD3, RPUSD4, RRAD, RRAGA, RRAGB, RRAGC, RRAGD, RRAS2, RREB1, RRM2B, RRN3, RRP1, RRP12, RRP15, RRP1B, RRP36, RRP7A, RRP8, RRP9, RRS1, RSAD1, RSAD2, RSBN1, RSBN1L, RSC1A1, RSF1, RSL1D1, RSL24D1, RSPH1, RSPH6A, RSPO1, RSRC1, RSRC2, RSRP1, RSU1, RTCA, RTCB, RTEL1, RTF1, RTF2, RTKN, RTKN2, RTL1, RTL10, RTL4, RTL6
- RTL8A, RTL9, RTN1, RTN2, RTN4, RTP4, RTRAF, RUBCN, RUBCNL, RUFY1, RUFY2, RUFY4, RUNX1, RUNX1T1, RUNX2, RUNX3, RUSC1, RUSC1-AS1, RUSC2, RUSF1, RUVBL1, RUVBL2, RWDD1, RWDD3, RXRA, RXRB, RXRG, RXYLT1, RYBP, RYK, RYR2, S100A1, S100A11, S100A12, S100A13, S100A14, S100A16, S100A2, S100A3, S100A4, S100A5, S100A6, S100A7, S100A9, S100B, S100P, S100PBP, S1PR1, S4R302, S4R338
- S4R340, S4R3B8, S4R3U4, SAAL1, SACM1L, SACS, SAE1, SAFB, SAFB2, SAGE1, SALL1, SALL2, SALL3, SALL4, SAMD1, SAMD11, SAMD13, SAMD4A, SAMD4B, SAMD7, SAMHD1, SAMSN1, SAMTOR, SANBR, SAP130, SAP18, SAP25, SAP30, SAP30BP, SAP30L, SAPCD2, SAR1B, SARG, SARNP, SART1, SART3, SASH1, SASH3, SAT1, SATB1, SATB2, SAV1, SAXO2, SAXO4, SAXO5, SBDS, SBF1, SBF2, SBK1, SBNO1
- SBNO2, SC5D, SCAF1, SCAF11, SCAF4, SCAF8, SCAI, SCAMP1, SCAMP4, SCAND1, SCAND3, SCAPER, SCARF2, SCCPDH, SCD, SCEL, SCFD1, SCFD2, SCGN, SCHIP1, SCMH1, SCML1, SCML2, SCML4, SCN1A, SCN4A, SCNM1, SCNN1A, SCNN1G, SCOC, SCP2, SCRIB, SCRN1, SCRN2, SCX, SCYL1, SCYL2, SCYL3, SDAD1, SDC3, SDCBP, SDCBP2, SDCCAG8, SDE2, SDHA, SDHAF2, SDHAF4, SDHB, SDK2, SDR16C5
- SDR39U1, SDR9C7, SEC11A, SEC11C, SEC13, SEC14L1, SEC14L2, SEC14L4, SEC14L5, SEC16A, SEC22B, SEC23A, SEC24A, SEC24B, SEC31A, SEC31B, SECISBP2, SECISBP2L, SEH1L, SEL1L3, SELENBP1, SELENOF, SELENOH, SELENOK, SELENOM, SELENOP, SEM1, SEMA3A, SEMA3E, SEMA4A, SEMA4F, SEMA6A, SEMG1, SENP1, SENP2, SENP3, SENP5, SENP6, SENP7, SENP8, SEPHS2, SEPSECS, SEPTIN10, SEPTIN11, SEPTIN14, SEPTIN2, SEPTIN3, SEPTIN4, SEPTIN5, SEPTIN6
- SEPTIN7, SEPTIN8, SEPTIN9, SERBP1, SERF1A, SERF2, SERGEF, SERHL2, SERPINA10, SERPINA5, SERPINB13, SERPINB3, SERPINB5, SERPINB6, SERPINB8, SERPINB9, SERPINE2, SERTAD1, SERTAD2, SERTAD3, SERTAD4, SESN1, SESN2, SESN3, SET, SETBP1, SETD1A, SETD1B, SETD2, SETD3, SETD4, SETD5, SETD6, SETD7, SETD9, SETDB1, SETDB2, SETMAR, SETSIP, SETX, SF1, SF3A1, SF3A2, SF3A3, SF3B1, SF3B2, SF3B3, SF3B4, SF3B5, SF3B6
- SFI1, SFMBT1, SFMBT2, SFN, SFPQ, SFR1, SFRP1, SFRP4, SFSWAP, SFT2D1, SFXN5, SGCE, SGCG, SGF29, SGIP1, SGK1, SGK2, SGK3, SGMS1, SGO1, SGO2, SGPL1, SGPP1, SGSM2, SGTA, SH2B1, SH2B3, SH2D3A, SH2D3C, SH2D4A, SH3BGR, SH3BGRL, SH3BGRL2, SH3BGRL3, SH3BP1, SH3BP2, SH3BP4, SH3BP5, SH3BP5L, SH3D19, SH3D21, SH3GLB2, SH3KBP1, SH3PXD2A, SH3PXD2B, SH3RF2, SH3RF3, SH3TC1, SH3YL1, SHANK1
- SHARPIN, SHB, SHC1, SHC3, SHCBP1, SHCBP1L, SHD, SHFL, SHISA2, SHISA5, SHISA6, SHLD1, SHLD2, SHLD3, SHMT1, SHMT2, SHOC2, SHOX, SHOX2, SHPK, SHPRH, SHQ1, SHROOM2, SHROOM3, SHTN1, SIAH1, SIAH2, SIAH3, SIGIRR, SIGMAR1, SIK1, SIK2, SIK3, SIM1, SIM2, SIMC1, SIN3A, SIN3B, SINHCAF, SIPA1, SIPA1L1, SIPA1L2, SIPA1L3, SIRT1, SIRT2, SIRT3, SIRT6, SIRT7, SIVA1, SIX1
- SIX2, SIX3, SIX4, SIX5, SIX6, SIX6OS1, SKA1, SKA2, SKA3, SKAP1, SKAP2, SKI, SKIC2, SKIC3, SKIC8, SKIDA1, SKIL, SKOR1, SKP1, SKP2, SLA, SLA2, SLAIN1, SLAIN2, SLBP, SLC10A7, SLC11A2, SLC12A1, SLC12A8, SLC14A1, SLC15A1, SLC15A4, SLC16A3, SLC16A7, SLC16A9, SLC17A9, SLC19A3, SLC1A3, SLC22A23, SLC22A3, SLC23A3, SLC25A10, SLC25A22, SLC25A30, SLC25A36, SLC25A43, SLC25A44, SLC26A11, SLC26A9, SLC27A6
- SLC29A2, SLC2A11, SLC2A13, SLC2A14, SLC2A2, SLC2A4, SLC2A4RG, SLC30A1, SLC30A3, SLC30A5, SLC30A6, SLC30A9, SLC31A2, SLC33A1, SLC34A1, SLC35A2, SLC35A4, SLC35B1, SLC35C2, SLC35D1, SLC35F1, SLC35F6, SLC37A3, SLC38A7, SLC38A9, SLC39A10, SLC39A11, SLC39A5, SLC39A7, SLC3A1, SLC3A2, SLC40A1, SLC41A1, SLC43A3, SLC44A1, SLC48A1, SLC4A1AP, SLC4A2, SLC4A3, SLC50A1, SLC51A, SLC51B, SLC5A1, SLC5A11, SLC5A5, SLC5A7, SLC66A2, SLC67A1, SLC6A13, SLC6A15
- SLC6A17, SLC6A9, SLC7A6, SLC7A6OS, SLC8A1, SLC9A1, SLC9A4, SLC9A5, SLC9B2, SLF1, SLF2, SLFN11, SLFN5, SLFNL1, SLIRP, SLIRP-OT1, SLITRK5, SLK, SLMAP, SLTM, SLU7, SLX1B, SLX4, SLX4IP, SMAD1, SMAD2, SMAD3, SMAD4, SMAD5, SMAD6, SMAD7, SMAD9, SMAGP, SMAP, SMAP1, SMAP2, SMARCA1, SMARCA2, SMARCA4, SMARCA5, SMARCAD1, SMARCAL1, SMARCB1, SMARCC1, SMARCC2, SMARCD1, SMARCD2, SMARCD3, SMARCE1, SMC1A
- SMC1B, SMC2, SMC3, SMC4, SMC5, SMC6, SMCHD1, SMCR8, SMDT1, SMG1, SMG5, SMG6, SMG7, SMG8, SMG9, SMIM13, SMIM17, SMIM20, SMN1, SMNDC1, SMOX, SMPD4, SMPDL3A, SMS, SMTN, SMTNL2, SMU1, SMUG1, SMURF2, SMYD1, SMYD2, SMYD3, SMYD4, SMYD5, SNAI1, SNAI2, SNAI3, SNAP23, SNAP29, SNAP47, SNAP91, SNAPC1, SNAPC2, SNAPC3, SNAPC4, SNAPC5, SNAPIN, SNCA, SNCAIP, SNCG
- SND1, SNF8, SNHG28, SNIP1, SNORC, SNPH, SNRK, SNRNP200, SNRNP25, SNRNP27, SNRNP35, SNRNP40, SNRNP48, SNRNP70, SNRPA, SNRPA1, SNRPB, SNRPB2, SNRPC, SNRPD1, SNRPD2, SNRPD3, SNRPE, SNRPF, SNRPG, SNRPGP15, SNRPN, SNTA1, SNTB1, SNTB2, SNTG1, SNTG2, SNU13, SNUPN, SNURF, SNW1, SNX1, SNX10, SNX11, SNX12, SNX15, SNX16, SNX17, SNX2, SNX20, SNX21, SNX22, SNX24, SNX27, SNX29
- SNX3, SNX30, SNX31, SNX32, SNX4, SNX5, SNX7, SOBP, SOCS1, SOCS3, SOCS4, SOCS5, SOCS6, SOD1, SOD2, SOHLH1, SOHLH2, SON, SORBS1, SORBS2, SORBS3, SORCS2, SORL1, SORT1, SOS2, SOWAHA, SOWAHC, SOX1, SOX10, SOX11, SOX12, SOX13, SOX14, SOX15, SOX17, SOX18, SOX2, SOX21, SOX3, SOX30, SOX4, SOX5, SOX6, SOX7, SOX8, SOX9, SP1, SP100, SP110, SP140
- SP140L, SP2, SP3, SP4, SP5, SP6, SP7, SP8, SPACA9, SPAG17, SPAG4, SPAG5, SPAG7, SPAG8, SPAG9, SPANXA1, SPANXB1, SPANXC, SPANXD, SPANXN2, SPANXN3, SPANXN4, SPARC, SPART, SPAST, SPATA12, SPATA13, SPATA17, SPATA18, SPATA2, SPATA20, SPATA21, SPATA22, SPATA24, SPATA2L, SPATA31A3, SPATA31A7, SPATA31G1, SPATA31H1, SPATA32, SPATA33, SPATA4, SPATA46, SPATA6, SPATA6L, SPATA7, SPATC1, SPATC1L, SPATS1, SPATS2
- SPATS2L, SPC24, SPC25, SPCS2, SPDEF, SPDL1, SPDYA, SPDYC, SPDYE2, SPECC1, SPEF1, SPEF2, SPEG, SPEN, SPG11, SPHKAP, SPI1, SPIB, SPIC, SPICE1, SPIDR, SPIN1, SPIN2A, SPIN2B, SPIN3, SPIN4, SPINDOC, SPINK4, SPINT1, SPIRE1, SPIRE2, SPMAP2, SPMIP10, SPMIP4, SPMIP6, SPNS1, SPOCD1, SPOCK3, SPON1, SPON2, SPOP, SPOPL, SPOUT1, SPPL2B, SPR, SPRED1, SPRN, SPRTN, SPRY1, SPRY2
- SPRY3, SPRY4, SPRYD3, SPRYD4, SPSB3, SPSB4, SPTB, SPTBN1, SPTBN4, SPTBN5, SPTLC2, SPTSSB, SPTY2D1, SPZ1, SQSTM1, SRA1, SRARP, SRBD1, SRCAP, SRCIN1, SREBF1, SREBF2, SREK1, SREK1IP1, SRF, SRFBP1, SRGAP1, SRGAP2, SRGAP3, SRI, SRM, SRP14, SRP19, SRP54, SRP68, SRPK1, SRPK2, SRPK3, SRRD, SRRM1, SRRM2, SRRM4, SRRT, SRSF1, SRSF10, SRSF11, SRSF12, SRSF2, SRSF3, SRSF4
- SRSF5, SRSF6, SRSF7, SRSF8, SRSF9, SRY, SS18, SS18L1, SS18L2, SSB, SSBP1, SSBP2, SSBP3, SSBP4, SSC5D, SSH1, SSH2, SSH3, SSNA1, SSPN, SSRP1, SSU72, SSUH2, SSX1, SSX2, SSX2IP, SSX3, SSX4, SSX5, SSX6P, SSX7, SSX9P, ST14, ST20-AS1, ST6GAL2, ST6GALNAC3, ST6GALNAC4, ST6GALNAC6, ST7, STAB1, STAC, STAC2, STAC3, STAG1, STAG2, STAG3, STAM, STAM2, STAMBP, STAP1
- STARD10, STARD13, STARD8, STARD9, STAT1, STAT2, STAT3, STAT4, STAT5A, STAT5B, STAT6, STAU1, STAU2, STC1, STEAP3, STEEP1, STH, STIL, STIP1, STK10, STK11, STK17A, STK17B, STK24, STK26, STK3, STK31, STK32C, STK33, STK35, STK36, STK38, STK38L, STK39, STK4, STK40, STMN1, STN1, STOM, STOML2, STON2, STOX1, STOX2, STPG2, STPG4, STRA6, STRA8, STRADA, STRADB, STRAP
- STRBP, STRIP1, STRN, STRN3, STRN4, STUB1, STX11, STX12, STX19, STX2, STX3, STX5, STX6, STX7, STXBP1, STXBP2, STXBP3, STYK1, STYX, STYXL1, STYXL2, SUB1, SUCO, SUDS3, SUFU, SUGP1, SUGP2, SUGT1, SULF1, SULT1A3, SULT1A4, SULT1B1, SULT1C3, SULT1E1, SUMO1, SUMO2, SUMO3, SUMO4, SUN1, SUN2, SUN5, SUPT16H, SUPT20H, SUPT3H, SUPT4H1, SUPT5H, SUPT6H, SUPT7L, SUPV3L1, SURF2
- SURF6, SUSD1, SUSD3, SUSD4, SUSD5, SUSD6, SUV39H1, SUV39H2, SUZ12, SV2C, SVBP, SVIL, SVIP, SWAP70, SWI5, SWSAP1, SWT1, SYAP1, SYBU, SYCE1, SYCE2, SYCE3, SYCP1, SYCP2, SYCP2L, SYCP3, SYDE1, SYDE2, SYF2, SYK, SYMPK, SYN2, SYN3, SYNC, SYNCRIP, SYNE1, SYNE2, SYNE4, SYNGAP1, SYNJ1, SYNPO, SYNPO2, SYPL2, SYT10, SYT17, SYT6, SYT8, SYTL1, SYTL2, SYTL3
- SYTL4, SYTL5, SYVN1, SZRD1, SZT2, TAB1, TAB2, TAB3, TACC1, TACC2, TACO1, TACSTD2, TADA1, TADA2A, TADA2B, TADA3, TAF1, TAF10, TAF11, TAF12, TAF13, TAF15, TAF1A, TAF1B, TAF1C, TAF1D, TAF1L, TAF2, TAF3, TAF4, TAF4B, TAF5, TAF5L, TAF6, TAF6L, TAF7, TAF7L, TAF8, TAF9, TAF9B, TAGAP, TAL1, TAL2, TALDO1, TAMALIN, TANC1, TANC2, TANK, TAOK1, TAOK2
- TAOK3, TAP2, TARBP1, TARBP2, TARDBP, TARS2, TASL, TASOR, TASOR2, TATDN1, TATDN2, TATDN3, TAX1BP1, TAX1BP3, TBC1D1, TBC1D10A, TBC1D10B, TBC1D10C, TBC1D12, TBC1D13, TBC1D14, TBC1D16, TBC1D17, TBC1D19, TBC1D2, TBC1D20, TBC1D22A, TBC1D24, TBC1D26, TBC1D2B, TBC1D3, TBC1D30, TBC1D31, TBC1D3C, TBC1D3G, TBC1D4, TBC1D5, TBC1D7, TBC1D8, TBC1D9, TBC1D9B, TBCA, TBCC, TBCEL, TBCK, TBK1, TBKBP1, TBL1X, TBL1XR1, TBL1Y
- TBL3, TBP, TBPL1, TBPL2, TBR1, TBRG1, TBX1, TBX10, TBX15, TBX18, TBX19, TBX2, TBX20, TBX21, TBX22, TBX3, TBX4, TBX5, TBX6, TBXA2R, TBXT, TC2N, TCEA1, TCEA2, TCEA3, TCEAL1, TCEAL2, TCEAL3, TCEAL4, TCEAL5, TCEAL6, TCEAL7, TCEAL8, TCEAL9, TCEANC, TCEANC2, TCERG1, TCERG1L, TCF12, TCF15, TCF19, TCF20, TCF21, TCF23, TCF24, TCF25, TCF3, TCF4, TCF7, TCF7L1
- TCF7L2, TCFL5, TCHHL1, TCIM, TCL1A, TCL1B, TCOF1, TCP10L, TCP11, TCP11L1, TCP11L2, TCTN1, TCTN3, TDG, TDP1, TDP2, TDRD1, TDRD3, TDRD5, TDRD7, TDRD9, TEAD1, TEAD2, TEAD3, TEAD4, TECPR1, TECPR2, TEDC1, TEDC2, TEF, TEKT1, TEKT4, TELO2, TEN1, TENM1, TENM2, TENM3, TENM4, TENT2, TENT4A, TENT4B, TENT5A, TENT5C, TEP1, TEPSIN, TERB2, TERF1, TERF2, TERF2IP, TERT
- TES, TESC, TESK1, TESK2, TESMIN, TESPA1, TET1, TET2, TET3, TEX10, TEX101, TEX11, TEX12, TEX13A, TEX14, TEX15, TEX2, TEX261, TEX264, TEX29, TEX35, TEX36, TEX44, TEX47, TEX9, TFAM, TFAP2A, TFAP2B, TFAP2C, TFAP2D, TFAP4, TFCP2, TFCP2L1, TFDP1, TFDP2, TFDP3, TFE3, TFEB, TFEC, TFF3, TFG, TFIP11, TFPT, TGDS, TGFB1, TGFB1I1, TGIF1, TGIF2, TGIF2LX, TGIF2LY
- TGOLN2, TGS1, TH, THADA, THAP1, THAP10, THAP11, THAP12, THAP2, THAP3, THAP4, THAP5, THAP6, THAP7, THAP8, THAP9, THBD, THBS1, THBS2, THEM6, THEMIS, THEMIS2, THNSL1, THOC1, THOC2, THOC3, THOC5, THOC6, THOC7, THRA, THRAP3, THRB, THRSP, THSD4, THSD7B, THUMPD1, THUMPD2, THUMPD3, THY1, THYN1, TIA1, TIAL1, TIAM1, TIAM2, TICAM1, TICRR, TIFA, TIGAR, TIGD1, TIGD2
- TIGD3, TIGD4, TIGD5, TIGD6, TIGD7, TIMELESS, TIMM13, TIMM17A, TIMM21, TIMM29, TIMM50, TIMMDC1, TINF2, TIPARP, TIPIN, TIPRL, TIRAP, TJAP1, TJP2, TJP3, TKFC, TKT, TLCD2, TLCD4, TLE1, TLE2, TLE3, TLE4, TLE5, TLE6, TLK1, TLK2, TLL2, TLN1, TLNRD1, TLR2, TLR5, TLX1, TLX2, TLX3, TM2D1, TM2D2, TM2D3, TM7SF2, TM7SF3, TMA16, TMA7, TMBIM6, TMC5, TMC6
- TMC8, TMCC2, TMCO6, TMEM101, TMEM102, TMEM104, TMEM107, TMEM108, TMEM109, TMEM115, TMEM120B, TMEM121B, TMEM126A, TMEM131, TMEM131L, TMEM132A, TMEM143, TMEM147, TMEM14A, TMEM150A, TMEM154, TMEM169, TMEM175, TMEM176B, TMEM177, TMEM179B, TMEM181, TMEM182, TMEM183A, TMEM184A, TMEM184B, TMEM184C, TMEM187, TMEM192, TMEM201, TMEM205, TMEM209, TMEM212, TMEM223, TMEM230, TMEM254, TMEM255B, TMEM259, TMEM260, TMEM266, TMEM267, TMEM276, TMEM31, TMEM33, TMEM35B
- TMEM37, TMEM38A, TMEM39A, TMEM41A, TMEM41B, TMEM44, TMEM47, TMEM50B, TMEM51, TMEM59L, TMEM62, TMEM65, TMEM69, TMEM70, TMEM74B, TMEM79, TMEM86A, TMEM91, TMEM92, TMEM94, TMEM95, TMEM97, TMEM98, TMF1, TMOD1, TMOD2, TMOD4, TMPO, TMPPE, TMPRSS2, TMPRSS4, TMPRSS5, TMSB4X, TMTC1, TMTC2, TMTC3, TMTC4, TMUB1, TMX1, TMX2, TMX4, TNFAIP1, TNFAIP2, TNFAIP3, TNFAIP8, TNFAIP8L1, TNFAIP8L2, TNFAIP8L3, TNFRSF10A, TNFRSF10B
- TNFRSF13C, TNFRSF19, TNFRSF25, TNFRSF8, TNFRSF9, TNFSF15, TNFSF4, TNIK, TNIP1, TNIP2, TNIP3, TNK1, TNK2, TNKS, TNKS1BP1, TNKS2, TNNC1, TNNC2, TNNI1, TNNI2, TNNI3, TNNI3K, TNNT1, TNP1, TNP2, TNPO1, TNPO2, TNPO3, TNRC18, TNRC6A, TNRC6C, TOB1, TOB2, TOE1, TOGARAM1, TOM1, TOMM34, TOMM40L, TOMM5, TOMT, TONSL, TOP1, TOP1MT, TOP2A, TOP2B, TOP3A, TOP3B, TOPAZ1, TOPBP1, TOPORS
- TOR1A, TOR1AIP1, TOR1AIP2, TOR1B, TOR4A, TOX, TOX2, TOX3, TOX4, TP53, TP53AIP1, TP53BP1, TP53BP2, TP53INP1, TP53INP2, TP53RK, TP53TG5, TP63, TP73, TPBG, TPCN2, TPGS1, TPGS2, TPI1, TPM1, TPM3, TPM4, TPP2, TPPP, TPPP3, TPR, TPRG1, TPRKB, TPRN, TPT1, TPX2, TRA2A, TRA2B, TRABD, TRADD, TRAF1, TRAF3, TRAF3IP1, TRAF3IP2, TRAF3IP3, TRAF4, TRAF6, TRAF7, TRAFD1, TRAIP
- TRAK1, TRAK2, TRANK1, TRAP1, TRAPPC10, TRAPPC11, TRAPPC12, TRAPPC13, TRAPPC14, TRAPPC2, TRAPPC2B, TRAPPC8, TRAPPC9, TRDMT1, TRERF1, TREX1, TREX2, TRH, TRIAP1, TRIB1, TRIB2, TRIB3, TRIM10, TRIM11, TRIM13, TRIM14, TRIM15, TRIM16, TRIM17, TRIM21, TRIM22, TRIM24, TRIM25, TRIM26, TRIM27, TRIM28, TRIM29, TRIM31, TRIM32, TRIM33, TRIM34, TRIM35, TRIM36, TRIM37, TRIM38, TRIM39, TRIM4, TRIM41, TRIM44, TRIM45
- TRIM46, TRIM47, TRIM50, TRIM51, TRIM52, TRIM54, TRIM55, TRIM56, TRIM58, TRIM62, TRIM63, TRIM65, TRIM68, TRIM69, TRIM7, TRIM72, TRIM8, TRIML1, TRIML2, TRIOBP, TRIP10, TRIP11, TRIP12, TRIP13, TRIP4, TRIR, TRIT1, TRMO, TRMT1, TRMT10A, TRMT10B, TRMT10C, TRMT11, TRMT112, TRMT12, TRMT13, TRMT1L, TRMT2A, TRMT2B, TRMT44, TRMT5, TRMT6, TRMT61A, TRMT61B, TRMT9B, TRMU, TRNAU1AP, TRNT1, TRO, TRPC6
- TRPM2, TRPM3, TRPM4, TRPM7, TRPS1, TRPT1, TRRAP, TRUB1, TSACC, TSC1, TSC2, TSC22D1, TSC22D2, TSC22D3, TSC22D4, TSEN15, TSEN2, TSEN34, TSEN54, TSFM, TSG101, TSGA10, TSGA10IP, TSGA13, TSHZ1, TSHZ2, TSHZ3, TSKS, TSKU, TSLP, TSN, TSNARE1, TSNAX, TSNAXIP1, TSPAN1, TSPAN13, TSPAN15, TSPAN17, TSPAN2, TSPAN3, TSPAN9, TSPOAP1, TSPY1, TSPYL1, TSPYL2, TSPYL4, TSPYL5, TSPYL6, TSR1, TSR2
- TSR3, TSSC4, TSSK1B, TSSK3, TSSK4, TSTD2, TTBK1, TTBK2, TTC1, TTC12, TTC13, TTC14, TTC17, TTC19, TTC21A, TTC27, TTC28, TTC3, TTC31, TTC32, TTC33, TTC39C, TTC5, TTC9B, TTC9C, TTF1, TTF2, TTI1, TTI2, TTK, TTL, TTLL1, TTLL10, TTLL2, TTLL3, TTLL4, TTLL5, TTLL6, TTLL7, TTLL9, TTMP, TTN, TUB, TUBA1B, TUBA4A, TUBA8, TUBB, TUBB1, TUBB4B, TUBD1
- TUBG1, TUBGCP2, TUFM, TULP1, TULP2, TULP3, TULP4, TUSC1, TUT1, TUT4, TUT7, TWF2, TWIST1, TWIST2, TWNK, TXK, TXLNA, TXLNG, TXN, TXN2, TXNDC2, TXNDC9, TXNIP, TXNL4A, TXNL4B, TXNRD1, TXNRD3, TYK2, TYMP, TYMS, TYRO3, TYW1, TYW1B, TYW3, TYW5, U2AF1, U2AF1L4, U2AF2, U2SURP, U3KQ54, U3KQ85, U3KQE8, U3KQG0, U3KQK0, U3KQL2, U5Y3L1, UACA, UAP1, UBA1, UBA2
- UBA3, UBA52, UBA6, UBA7, UBALD1, UBAP2, UBAP2L, UBASH3A, UBASH3B, UBB, UBC, UBD, UBE2A, UBE2B, UBE2C, UBE2D1, UBE2D2, UBE2E1, UBE2E2, UBE2E3, UBE2F, UBE2G1, UBE2I, UBE2K, UBE2L3, UBE2L6, UBE2M, UBE2N, UBE2NL, UBE2O, UBE2Q1, UBE2QL1, UBE2R2, UBE2S, UBE2T, UBE2U, UBE2V1, UBE2V2, UBE2W, UBE2Z, UBE3A, UBE3B, UBE3C, UBE3D, UBE4A, UBE4B, UBFD1, UBIAD1, UBL3, UBL4A
- UBL4B, UBL5, UBL7, UBLCP1, UBN1, UBN2, UBOX5, UBP1, UBQLN1, UBQLN2, UBQLN4, UBQLNL, UBR1, UBR2, UBR3, UBR4, UBR5, UBR7, UBTD1, UBTD2, UBTF, UBXN1, UBXN10, UBXN11, UBXN2A, UBXN2B, UBXN6, UBXN7, UBXN8, UCHL1, UCHL3, UCHL5, UCK1, UCK2, UCKL1, UCP3, UEVLD, UFC1, UFD1, UFL1, UFM1, UFSP2, UGCG, UGDH, UGGT1, UGGT2, UGP2, UGT3A2, UHMK1, UHRF1
- UHRF2, UIMC1, ULK1, ULK2, ULK4, UMAD1, UMPS, UNC13B, UNC45A, UNC79, UNC80, UNC93B1, UNG, UNK, UNKL, UPF1, UPF2, UPF3A, UPF3B, UPK3B, UPP1, UPP2, UPRT, UQCC1, UQCC2, UQCC3, UQCC4, UQCC5, UQCRC2, URB1, URB2, URI1, URM1, UROD, USB1, USF1, USF2, USF3, USH1C, USHBP1, USO1, USP1, USP10, USP11, USP13, USP14, USP15, USP16, USP17L1, USP17L2
- USP17L24, USP18, USP19, USP2, USP20, USP21, USP22, USP24, USP26, USP27X, USP28, USP29, USP3, USP31, USP32, USP33, USP34, USP35, USP36, USP37, USP38, USP39, USP4, USP40, USP42, USP43, USP44, USP45, USP46, USP47, USP48, USP49, USP5, USP51, USP53, USP54, USP6, USP6NL, USP7, USP8, USPL1, UTF1, UTP11, UTP14A, UTP14C, UTP15, UTP18, UTP20, UTP23, UTP25
- UTP3, UTP4, UTP6, UTRN, UTY, UVSSA, UXT, V9GYT6, VAC14, VAMP5, VANGL2, VAPA, VAPB, VARS2, VASN, VASP, VAV1, VAX2, VCF1, VCL, VCP, VCPKMT, VCY1B, VDAC3, VDR, VEGFA, VENTX, VEPH1, VEZF1, VEZT, VGLL1, VGLL2, VGLL3, VGLL4, VHL, VHLL, VIPAS39, VIRMA, VMA22, VMP1, VPS13A, VPS13B, VPS13C, VPS13D, VPS25, VPS26C, VPS28, VPS33A, VPS35L, VPS36
- VPS37A, VPS37C, VPS45, VPS4A, VPS4B, VPS51, VPS52, VPS53, VPS54, VPS72, VPS9D1, VRK1, VRK2, VRK3, VRTN, VSIG10L, VSIG2, VSIG8, VSIR, VSTM2A, VSTM2L, VSTM4, VSX1, VSX2, VTA1, VWA3B, VWA5A, VWA5B2, VWA8, VWCE, VWDE, VXN, W0Z7M9, W4VSQ9, W4VSR2, WAC, WAPL, WARS1, WAS, WASF1, WASF2, WASH2P, WASHC2A, WASHC2C, WASHC3, WASHC4, WASHC5, WASL, WBP11, WBP1L
- WBP2, WBP2NL, WBP4, WDCP, WDFY1, WDFY2, WDFY3, WDFY4, WDHD1, WDR1, WDR12, WDR13, WDR17, WDR18, WDR19, WDR20, WDR24, WDR25, WDR26, WDR27, WDR3, WDR31, WDR33, WDR36, WDR37, WDR4, WDR41, WDR43, WDR44, WDR45, WDR45B, WDR46, WDR48, WDR5, WDR53, WDR55, WDR59, WDR5B, WDR6, WDR62, WDR7, WDR70, WDR73, WDR74, WDR75, WDR76, WDR77, WDR81, WDR82, WDR83
- WDR86, WDR87, WDR88, WDR90, WDR91, WDSUB1, WEE1, WHAMM, WHR1, WIPF2, WIPI2, WIZ, WNK2, WNK3, WNK4, WNT2B, WRAP53, WRAP73, WRN, WRNIP1, WSB1, WSB2, WT1, WTAP, WTIP, WWC1, WWOX, WWP1, WWP2, WWTR1, X5D778, X6R3Q3, X6R3R3, X6R4A7, X6R5P2, X6R7N2, X6R824, X6R8K8, X6R8P6, X6R8U7, X6R8W7, X6RAJ1, X6RAY8, X6REB3, X6REH9, X6RLR1, XAB2, XAF1, XBP1, XDH
- XIAP, XIRP1, XIRP2, XK, XKR4, XPA, XPC, XPNPEP1, XPNPEP3, XPO1, XPO4, XPO5, XPO6, XPO7, XPOT, XRCC1, XRCC2, XRCC3, XRCC4, XRCC5, XRCC6, XRN1, XRN2, XRRA1, XYLB, XYLT2, YAF2, YAP1, YARS1, YARS2, YBEY, YBX1, YBX2, YBX3, YDJC, YEATS2, YEATS4, YIPF1, YIPF3, YIPF5, YJEFN3, YJU2, YJU2B, YLPM1, YME1L1, YOD1, YPEL1, YPEL2, YPEL3, YPEL5
- YTHDC1, YTHDC2, YTHDF1, YTHDF2, YTHDF3, YWHAB, YWHAE, YWHAG, YWHAH, YWHAQ, YWHAZ, YY1, YY1AP1, YY2, ZAP70, ZBED1, ZBED10P, ZBED2, ZBED3, ZBED4, ZBED5, ZBED6, ZBP1, ZBTB1, ZBTB10, ZBTB11, ZBTB12, ZBTB14, ZBTB16, ZBTB17, ZBTB18, ZBTB2, ZBTB20, ZBTB21, ZBTB22, ZBTB24, ZBTB25, ZBTB26, ZBTB3, ZBTB32, ZBTB33, ZBTB34, ZBTB37, ZBTB38, ZBTB39, ZBTB4, ZBTB40, ZBTB41, ZBTB42, ZBTB43
- ZBTB44, ZBTB45, ZBTB46, ZBTB47, ZBTB48, ZBTB49, ZBTB5, ZBTB6, ZBTB7A, ZBTB7B, ZBTB7C, ZBTB8A, ZBTB8B, ZBTB9, ZC2HC1A, ZC2HC1C, ZC3H10, ZC3H11A, ZC3H12A, ZC3H12C, ZC3H12D, ZC3H13, ZC3H14, ZC3H15, ZC3H18, ZC3H3, ZC3H4, ZC3H7A, ZC3H7B, ZC3H8, ZC3HAV1, ZC3HAV1L, ZC3HC1, ZC4H2, ZCCHC10, ZCCHC12, ZCCHC13, ZCCHC14, ZCCHC17, ZCCHC18, ZCCHC24, ZCCHC3, ZCCHC7, ZCCHC8, ZCCHC9, ZCRB1, ZCWPW1, ZCWPW2, ZDBF2, ZDHHC12
- ZDHHC14, ZDHHC15, ZDHHC16, ZDHHC23, ZDHHC4, ZDHHC5, ZDHHC8, ZEB1, ZEB2, ZFAND1, ZFAND2A, ZFAND2B, ZFAND3, ZFAND4, ZFAND5, ZFAND6, ZFAT, ZFC3H1, ZFHX2, ZFHX3, ZFHX4, ZFP1, ZFP14, ZFP2, ZFP28, ZFP30, ZFP36, ZFP36L1, ZFP36L2, ZFP37, ZFP41, ZFP42, ZFP57, ZFP62, ZFP64, ZFP69B, ZFP82, ZFP90, ZFP91, ZFPM1, ZFPM2, ZFR, ZFR2, ZFTRAF1, ZFX, ZFY, ZFYVE19, ZFYVE21, ZFYVE27, ZFYVE28
- ZFYVE9, ZG16B, ZGLP1, ZGPAT, ZGRF1, ZHX1, ZHX2, ZHX3, ZIC1, ZIC2, ZIC3, ZIC4, ZIC5, ZIK1, ZIM2, ZKSCAN1, ZKSCAN2, ZKSCAN3, ZKSCAN4, ZKSCAN5, ZKSCAN7, ZKSCAN8, ZMAT1, ZMAT2, ZMAT3, ZMAT4, ZMAT5, ZMIZ1, ZMIZ2, ZMYM1, ZMYM2, ZMYM3, ZMYM4, ZMYM5, ZMYM6, ZMYND10, ZMYND11, ZMYND12, ZMYND19, ZMYND8, ZNF10, ZNF100, ZNF101, ZNF106, ZNF107, ZNF112, ZNF114, ZNF117, ZNF12, ZNF121
- ZNF124, ZNF131, ZNF133, ZNF134, ZNF135, ZNF136, ZNF138, ZNF140, ZNF142, ZNF143, ZNF146, ZNF148, ZNF155, ZNF157, ZNF16, ZNF160, ZNF165, ZNF169, ZNF17, ZNF174, ZNF175, ZNF177, ZNF18, ZNF180, ZNF181, ZNF182, ZNF184, ZNF185, ZNF189, ZNF19, ZNF195, ZNF197, ZNF2, ZNF20, ZNF200, ZNF202, ZNF205, ZNF207, ZNF208, ZNF211, ZNF212, ZNF213, ZNF214, ZNF215, ZNF217, ZNF219, ZNF22, ZNF221, ZNF223, ZNF224
- ZNF225, ZNF226, ZNF227, ZNF229, ZNF23, ZNF230, ZNF232, ZNF233, ZNF234, ZNF235, ZNF236, ZNF239, ZNF24, ZNF248, ZNF25, ZNF250, ZNF251, ZNF253, ZNF254, ZNF256, ZNF257, ZNF26, ZNF260, ZNF263, ZNF264, ZNF266, ZNF267, ZNF268, ZNF273, ZNF274, ZNF275, ZNF276, ZNF277, ZNF28, ZNF280A, ZNF280B, ZNF280C, ZNF280D, ZNF281, ZNF282, ZNF283, ZNF284, ZNF286A, ZNF287, ZNF292, ZNF296, ZNF3, ZNF30, ZNF300, ZNF302
- ZNF304, ZNF311, ZNF317, ZNF318, ZNF319, ZNF32, ZNF320, ZNF321P, ZNF322, ZNF324, ZNF324B, ZNF326, ZNF329, ZNF330, ZNF331, ZNF333, ZNF334, ZNF335, ZNF337, ZNF33A, ZNF33B, ZNF34, ZNF341, ZNF343, ZNF345, ZNF346, ZNF35, ZNF350, ZNF354A, ZNF354B, ZNF354C, ZNF358, ZNF362, ZNF365, ZNF366, ZNF382, ZNF383, ZNF384, ZNF385A, ZNF385B, ZNF385C, ZNF391, ZNF394, ZNF395, ZNF396, ZNF397, ZNF398, ZNF404, ZNF407, ZNF408
- ZNF41, ZNF410, ZNF414, ZNF415, ZNF416, ZNF417, ZNF418, ZNF419, ZNF420, ZNF423, ZNF425, ZNF426, ZNF428, ZNF430, ZNF431, ZNF432, ZNF433, ZNF436, ZNF438, ZNF439, ZNF44, ZNF440, ZNF441, ZNF443, ZNF444, ZNF445, ZNF446, ZNF449, ZNF45, ZNF451, ZNF454, ZNF460, ZNF461, ZNF462, ZNF467, ZNF468, ZNF469, ZNF471, ZNF473, ZNF474, ZNF479, ZNF48, ZNF480, ZNF483, ZNF484, ZNF485, ZNF486, ZNF488, ZNF490, ZNF491
- ZNF496, ZNF497, ZNF500, ZNF501, ZNF502, ZNF503, ZNF506, ZNF507, ZNF510, ZNF511, ZNF512, ZNF512B, ZNF513, ZNF514, ZNF516, ZNF517, ZNF518A, ZNF518B, ZNF519, ZNF521, ZNF524, ZNF526, ZNF528, ZNF529, ZNF530, ZNF532, ZNF534, ZNF536, ZNF541, ZNF543, ZNF544, ZNF546, ZNF547, ZNF549, ZNF550, ZNF552, ZNF554, ZNF555, ZNF556, ZNF557, ZNF558, ZNF559, ZNF561, ZNF562, ZNF563, ZNF564, ZNF566, ZNF567, ZNF568, ZNF569
- ZNF57, ZNF571, ZNF572, ZNF573, ZNF574, ZNF575, ZNF576, ZNF577, ZNF578, ZNF579, ZNF580, ZNF581, ZNF582, ZNF585A, ZNF585B, ZNF586, ZNF587, ZNF589, ZNF592, ZNF593, ZNF594, ZNF595, ZNF596, ZNF597, ZNF599, ZNF600, ZNF605, ZNF606, ZNF607, ZNF608, ZNF609, ZNF610, ZNF613, ZNF614, ZNF616, ZNF618, ZNF619, ZNF620, ZNF621, ZNF622, ZNF623, ZNF624, ZNF625, ZNF626, ZNF627, ZNF628, ZNF629, ZNF638, ZNF639, ZNF641
- ZNF644, ZNF646, ZNF648, ZNF649, ZNF652, ZNF653, ZNF655, ZNF658, ZNF658B, ZNF660, ZNF662, ZNF664, ZNF667, ZNF668, ZNF669, ZNF670, ZNF671, ZNF672, ZNF675, ZNF676, ZNF677, ZNF678, ZNF679, ZNF683, ZNF684, ZNF687, ZNF688, ZNF689, ZNF69, ZNF691, ZNF692, ZNF695, ZNF696, ZNF697, ZNF699, ZNF7, ZNF70, ZNF701, ZNF703, ZNF704, ZNF706, ZNF707, ZNF708, ZNF71, ZNF710, ZNF711, ZNF713, ZNF714, ZNF717, ZNF721
- ZNF74, ZNF740, ZNF746, ZNF747, ZNF750, ZNF75A, ZNF76, ZNF761, ZNF764, ZNF765, ZNF766, ZNF768, ZNF77, ZNF770, ZNF771, ZNF772, ZNF773, ZNF774, ZNF775, ZNF776, ZNF777, ZNF778, ZNF780A, ZNF780B, ZNF783, ZNF784, ZNF785, ZNF786, ZNF787, ZNF789, ZNF79, ZNF790, ZNF791, ZNF792, ZNF793, ZNF8, ZNF80, ZNF800, ZNF804A, ZNF804B, ZNF805, ZNF808, ZNF813, ZNF816, ZNF821, ZNF823, ZNF827, ZNF829, ZNF83, ZNF830
- ZNF833P, ZNF835, ZNF836, ZNF837, ZNF839, ZNF84, ZNF843, ZNF844, ZNF845, ZNF85, ZNF850, ZNF852, ZNF860, ZNF862, ZNF865, ZNF875, ZNF91, ZNF92, ZNF93, ZNHIT1, ZNHIT3, ZNHIT6, ZNRD2, ZNRF1, ZNRF2, ZNRF4, ZPLD1, ZPR1, ZRANB1, ZRANB2, ZRANB3, ZRSR2, ZRSR2P1, ZSCAN1, ZSCAN12, ZSCAN16, ZSCAN18, ZSCAN2, ZSCAN20, ZSCAN21, ZSCAN22, ZSCAN23, ZSCAN25, ZSCAN26, ZSCAN29, ZSCAN30, ZSCAN31, ZSCAN32, ZSCAN4, ZSCAN5A
- ZSCAN9, ZSWIM3, ZSWIM4, ZSWIM5, ZSWIM7, ZSWIM8, ZSWIM9, ZUP1, ZW10, ZWILCH, ZWINT, ZXDA, ZXDB, ZXDC, ZYG11A, ZYG11B, ZYX, ZZEF1, ZZZ3

Category: nucleus (part 4 of 4)